# compound 27 [PMID: 20346665]
Type: synthetic organic

Targets:
- mGlu1 receptor [Grm1] (allosteric modulator, negative; pKi 8.1; rat; PMID 20346665)
- mGlu1 receptor [GRM1] (allosteric modulator, negative; pIC50 7.6; human; PMID 20346665)